HIF (Hypoxia-inducible factor alpha-beta heterdimer)
Signalling relations curated in SPIKE. Organism: Homo sapiens.

- Complex with members: HIF alpha, ARNT
- Upstream: APEX1 activates (+) HIF, acting on ARNT [Lando 2000, PMID 10671489]
- Upstream: STAT1 inhibits (-) HIF, acting on HIF1A. Down regulation of transcription of HIF target genes [Hiroi 2009, PMID 19646959]
- Upstream: EP300 activates (+) HIF by physical interaction, acting on ARNT [Kim 2003, PMID 12573436]
- Upstream: CREBBP activates (+) HIF by physical interaction, acting on ARNT [Kim 2003, PMID 12573436]